1,2-dibromo-4-(1,2-dibromoethyl)cyclohexane
Homo sapiens, Comparative Toxicogenomics Database, MeSH C517232

1,2-dibromo-4-(1,2-dibromoethyl)cyclohexane results in increased expression of mRNA:
- AR, KLK3, LCP1, MSMB (PMID 27473015)
- CYP11A1, CYP17A1, SRD5A1, STAR (PMID 29556062)

1,2-dibromo-4-(1,2-dibromoethyl)cyclohexane analog results in increased expression of mRNA:
- FOLH1, KLK3 (PMID 26729308)

1,2-dibromo-4-(1,2-dibromoethyl)cyclohexane results in increased expression of mRNA mutant form:
- AR (PMID 27473015)

1,2-dibromo-4-(1,2-dibromoethyl)cyclohexane analog results in decreased expression of mRNA:
- FOLH1 (PMID 26729308)

1,2-dibromo-4-(1,2-dibromoethyl)cyclohexane analog results in increased secretion of protein:
- KLK3 (PMID 26729308)

1,2-dibromo-4-(1,2-dibromoethyl)cyclohexane results in increased expression of protein:
- KLK3 (PMID 20049203)

Interactions in context:
- 1,2-dibromo-4-(1,2-dibromoethyl)cyclohexane binds to and results in increased activity of AR protein (PMID 17149866, 20049203)
- 1,2-dibromo-4-(1,2-dibromoethyl)cyclohexane binds to and results in increased activity of AR protein mutant form (PMID 20049203)
- 1,2-dibromo-4-(1,2-dibromoethyl)cyclohexane results in increased activity of and affects the localization of AR protein (PMID 29556062)
- 2,3-dibromopropyl-2,4,6-tribromophenyl ether inhibits the reaction [1,2-dibromo-4-(1,2-dibromoethyl)cyclohexane results in increased activity of AR protein] (PMID 29556062)
- 2,3-dibromopropyl-2,4,6-tribromophenyl ether metabolite inhibits the reaction [1,2-dibromo-4-(1,2-dibromoethyl)cyclohexane results in increased activity of AR protein] (PMID 29556062)
- allyl 2,4,6-tribromophenyl ether inhibits the reaction [1,2-dibromo-4-(1,2-dibromoethyl)cyclohexane results in increased activity of AR protein] (PMID 29556062)
- AR protein affects the reaction [1,2-dibromo-4-(1,2-dibromoethyl)cyclohexane results in increased expression of KLK3 mRNA] (PMID 27473015)
- AR protein affects the reaction [1,2-dibromo-4-(1,2-dibromoethyl)cyclohexane results in increased expression of LCP1 mRNA] (PMID 27473015)
- AR protein affects the reaction [1,2-dibromo-4-(1,2-dibromoethyl)cyclohexane results in increased expression of MSMB mRNA] (PMID 27473015)
- AR protein mutant form results in increased susceptibility to 1,2-dibromo-4-(1,2-dibromoethyl)cyclohexane (PMID 27473015)
- [AR protein mutant form results in increased susceptibility to 1,2-dibromo-4-(1,2-dibromoethyl)cyclohexane] which affects the localization of AR protein mutant form (PMID 27473015)
- [AR protein mutant form results in increased susceptibility to 1,2-dibromo-4-(1,2-dibromoethyl)cyclohexane] which results in increased expression of AR mRNA mutant form (PMID 27473015, 27473015)
- 1,2-dibromo-4-(1,2-dibromoethyl)cyclohexane analog inhibits the reaction [Metribolone results in decreased expression of FOLH1 mRNA] (PMID 26729308)
- 1,2-dibromo-4-(1,2-dibromoethyl)cyclohexane analog affects the reaction [Metribolone results in increased secretion of KLK3 protein] (PMID 26729308)
- [1,2-dibromo-4-(1,2-dibromoethyl)cyclohexane analog co-treated with Metribolone] affects the expression of KLK3 mRNA (PMID 26729308)
- 2,3-dibromopropyl-2,4,6-tribromophenyl ether inhibits the reaction [1,2-dibromo-4-(1,2-dibromoethyl)cyclohexane results in increased expression of KLK3 protein] (PMID 29556062)
- hydroxyflutamide inhibits the reaction [1,2-dibromo-4-(1,2-dibromoethyl)cyclohexane results in increased expression of KLK3 protein] (PMID 29556062)
- Metribolone affects the reaction [1,2-dibromo-4-(1,2-dibromoethyl)cyclohexane analog results in increased expression of KLK3 mRNA] (PMID 26729308)

Effects on cell and tissue processes:
- 1,2-dibromo-4-(1,2-dibromoethyl)cyclohexane results in increased positive regulation of protein import into nucleus, in HeLa Cells (PMID 29556062)
- [1,2-dibromo-4-(1,2-dibromoethyl)cyclohexane results in increased positive regulation of protein import into nucleus] which affects the localization of AR protein, in HeLa Cells (PMID 29556062)
- enzalutamide inhibits the reaction [1,2-dibromo-4-(1,2-dibromoethyl)cyclohexane results in increased positive regulation of protein import into nucleus], in HeLa Cells (PMID 29556062)
- enzalutamide inhibits the reaction [[1,2-dibromo-4-(1,2-dibromoethyl)cyclohexane results in increased positive regulation of protein import into nucleus] which affects the localization of AR protein], in HeLa Cells (PMID 29556062)
